MNXR151561: 2-succinyl-6-hydroxy-2,4-cyclohexadiene 1-carboxylate synthase

Reaction: pyruvate + thiamine diphosphate + 2-succinyl-6-hydroxycyclohexa-2,4-diene-1-carboxylic acid = isochorismate + Succinate semialdehyde-thiamin diphosphate anion
Not balanced or not checked.
Compounds:
- pyruvate (MNXM23; chebi:15361), C3H3O3, charge -1, SMILES CC(=O)C(=O)[O-]
- thiamine diphosphate (MNXM256; chebi:58937), C12H16N4O7P2S, charge -2, SMILES CC1=NC(N)=C(C[N+]2=CSC(CCOP(=O)([O-])OP(=O)([O-])[O-])=C2C)C=N1
- 2-succinyl-6-hydroxycyclohexa-2,4-diene-1-carboxylic acid (MNXM727527; chebi:11656), C11H12O6, charge 0, SMILES O=C(O)CCC(=O)C1=CC=CC(O)C1C(=O)O
- isochorismate (MNXM799; chebi:29780), C10H8O6, charge -2, SMILES C=C(O[C@H]1C=CC=C(C(=O)[O-])[C@@H]1O)C(=O)[O-]
- Succinate semialdehyde-thiamin diphosphate anion (MNXM92663; biggM:ssaltpp)

The same reaction in each source database:
- BiGG SHCHCS2 (2-succinyl-6-hydroxy-2,4-cyclohexadiene 1-carboxylate synthase): 2-Succinyl-6-hydroxy-2,4-cyclohexadiene-1-carboxylate + Pyruvate + Thiamine diphosphate = Isochorismate + Succinate semialdehyde-thiamin diphosphate anion
